Organism: Streptomycetaceae
Source: RegPrecise 3
Regulator type: RNA regulatory element
Genomes: Streptomyces coelicolor A3(2) (7 genes); Streptomyces avermitilis MA-4680 (9 genes); Streptomyces griseus subsp. griseus NBRC 13350 (7 genes); Streptomyces scabiei 87.22 (7 genes)

Regulated gene orthologs, most conserved first:
- thiB (Thiamin ABC transporter, substrate-binding component): 4 of 4 genomes (SCO5646, SAV_2620, SGR_1857, SCAB_25941)
- thiP (Thiamin ABC transporter, transmembrane component): 4 of 4 genomes (SCO5647, SAV_2619, SGR_1856, SCAB_25931)
- thiQ (Thiamin ABC transporter, ATPase component): 4 of 4 genomes (SCO5648, SAV_2618, SGR_1855, SCAB_25921)
- thiO (Glycine oxidase ThiO (EC 1.4.3.19)): 4 of 4 genomes (SCO2107, SAV_6095, SGR_5394, SCAB_67741)
- thiS (Sulfur carrier protein ThiS): 4 of 4 genomes (SCO2108, SAV_6094, SGR_5393, SCAB_67731)
- thiG (Thiazole biosynthesis protein ThiG): 4 of 4 genomes (SCO2109, SAV_6093, SGR_5392, SCAB_67721)
- thiC (Thiamin biosynthesis protein ThiC): 4 of 4 genomes (SCO3928, SAV_4265, SGR_3653, SCAB_46341)
- cytX (Predicted hydroxymethylpyrimidine transporter CytX): 1 of 4 genomes (SAV_7206)
- thiD (Phosphomethylpyrimidine kinase (EC 2.7.4.7)): 1 of 4 genomes (SAV_7205)

Regulog: TPP - Streptomycetaceae
Biological process: Thiamine biosynthesis
Effector: Thiamine pyrophosphate
Regulator family: RF00059
